Relations between molecules in a Homo sapiens pathway from PathBank.
Pathway Commons derived these pairs by rule from the database's reactions. Any PMIDs belong to those reactions, and may not test the pair.

- ATP is consumed under control of ADCY2 [PMID 7814360, 12834807, 14734786]; GNAS.
- ATP is used to produce 3',5'-cyclic AMP [PMID 6285339, 7814360, 12724328, 12834807, 14734786, 15521361].
- ADCY2 controls production of 3',5'-cyclic AMP [PMID 7814360, 12834807, 14734786].
- GNAS controls production of 3',5'-cyclic AMP [PMID 11895442, 12724320, 15598656].
- Each of PPP1CA, PRKACB controls production of phosphate(3-).
- PRKACB controls transport of the chemical 3',5'-cyclic AMP.
- Found in complexes with one another: FSHR, GNAS, GNB1, GNG12 [PMID 15782186, 25733868].
- Found in complexes with one another: ADCY2, GNAS.
- Found in complexes with one another: GNB1, GNGT1 [PMID 9739091, 25733868].

Genes (8): ADCY2, FSHR, GNAS, GNB1, GNG12, GNGT1, PPP1CA, PRKACB
Small molecules (3): 3',5'-cyclic AMP; ATP; phosphate(3-)

Pathway: Intracellular Signalling Through FSH Receptor and Follicle Stimulating Hormone